MDMB-4en-PINACA
Homo sapiens, Comparative Toxicogenomics Database, MeSH C000713090

Interactions in context:
- CES1 protein results in increased metabolism of MDMB-4en-PINACA (PMID 35788413)
